Curated chemical-gene interactions, Comparative Toxicogenomics Database
Organism: Homo sapiens

Effects on cell and tissue processes:
- the compound affects regulation of glomerular filtration, in Kidney Glomerulus (PMID 37931634)

Compound: sparsentan (MeSH C000634424)
